DMWD (dystrophia myotonica, WD repeat containing)
Signalling relations curated in SPIKE. Organism: Homo sapiens.

Interacts with: PPBP (IP) [PMID 16169070]